Polypodine B
KEGG compound C08834
Also called: 2beta,3beta,5beta,14,20,22R,25-Heptahydroxycholest-7-en-6-one

Properties:
  Formula: C27H44O8
  Exact mass: 496.3036
  Mol weight: 496.63

Classification:
  Lipids > ST  Sterol lipids > ST01 Sterols > ST0101 Cholesterol and derivatives
  Phytochemical compounds > Terpenoids > Steroids > Cholestane

Cross-references:
  CAS: 18069-14-2
  PubChem: 11027
  ChEBI: 28485
  LIPIDMAPS: LMST01010198
  KNApSAcK: C00003666
  J-GLOBAL: J16.060A
